Reaction: Photon (608 to 666 nm, orange/red) (MNXM145673) + Divinylprotochlorophyllide a (MNXM147096) + NADPH (MNXM738702) = NADP(+) (MNXM5) + Divinyl chlorophyllide a (MNXM726240)
Not balanced or not checked.
Compounds:
- Photon (608 to 666 nm, orange/red) (MNXM145673; biggM:photon646)
- Divinylprotochlorophyllide a (MNXM147096; biggM:dvpchlda)
- NADPH (MNXM738702; chebi:57783), C21H26N7O17P3, charge -4, SMILES NC(=O)C1=CN([C@@H]2O[C@H](COP(=O)([O-])OP(=O)([O-])OC[C@H]3O[C@@H](N4C=NC5=C4N=CN=C5N)[C@H](OP(=O)([O-])[O-])[C@@H]3O)[C@@H](O)[C@H]2O)C=CC1
- NADP(+) (MNXM5; chebi:58349), C21H25N7O17P3, charge -3, SMILES NC(=O)C1=CC=C[N+]([C@@H]2O[C@H](COP(=O)([O-])OP(=O)([O-])OC[C@H]3O[C@@H](N4C=NC5=C4N=CN=C5N)[C@H](OP(=O)([O-])[O-])[C@@H]3O)[C@@H](O)[C@H]2O)=C1
- Divinyl chlorophyllide a (MNXM726240; biggM:dvchlda)

The same reaction in each source database:
- BiGG: Divinyl chlorophyllide a + Nicotinamide adenine dinucleotide phosphate = Divinylprotochlorophyllide a + H+ + Nicotinamide adenine dinucleotide phosphate - reduced + Photon (608 to 666 nm, orange/red)

Names: Divinylprotochlorophyllide oxidoreductase (light-dependent, 648 nm)

Source identifiers: BiGG DVPCHLD646OR
MetaNetX MNXR138260
